Lipid–immune crosstalk in MN: a vicious cycle
Narrative review on decoding the crosstalk between lipid homeostasis and immune pathways in membranous nephropathy. Sichao Ma, et al. BMC Nephrol. 2026;27(NA). PMC12860143, F2

Lipid–immune crosstalk in MN: a vicious cycle. Conceptual diagram illustrating the bi-directional and self-perpetuating nature of immunometabolic crosstalk. Immune arm: autoantibody binding is facilitated by cholesterol-rich lipid rafts, which act as nucleation sites. Subsequent oxidized lipids (oxLDL) amplify MAC formation via the alternative complement pathway. Metabolic Arm: Podocyte injury from MAC and inflammation disrupts cholesterol efflux (ABCA1/ApoE), leading to intracellular lipotoxicity (oxLDL, Ceramides). This lipotoxicity directly feeds back (red arrows) to enhance inflammation, promote T-cell and B-cell pathogenicity, and further compromise podocyte function, thereby perpetuating the glomerular damage cycle
